Organism: Homo sapiens

Ligands in cell-cell communication lists:
FCGR2A (Low affinity immunoglobulin gamma Fc region receptor II-a): listed by Cellinker (via LIANA)

Receptor: BTNL8
Protein name: Butyrophilin-like protein 8